Multifunctional pathways of H2S in vasodilation and cardioprotection
Material-driven nanoplatforms for precision hydrogen sulfide delivery. Huiting Xu, et al. Redox Biol. 2025 Dec;88(NA). PMC12637268, F4

Multifunctional pathways of H2S in vasodilation and cardioprotection. (Figure was created with Biorender.com)

Automatic matches of the figure's words to Homo sapiens gene names (unchecked): KEAP1, ATP8A2, GABPA, NFE2L2, SIRT1, VEGFA, VEGFB, VEGFC, VEGFD, PGF, PARTICL
